Category: Middle Cerebral Artery Syndrome
Organism: Homo sapiens
Source: DisGeNet, disease

Members (33):
1. ADORA1, ALOX5, ATF3, C3, CCL2, CCL7, CXCL2, CXCR2, EDN1, FGF21, FOS, GABRA6, HSPD1, ICAM1, IGF1, IL11, IL1B, IL22, IL6, IL6ST, JUNB, MMP9, NGF, PLAT, PLAU, PLD1, S100A5, SERPINH1, SOD2, SPHK2, STAT3, TNFAIP6, XDH